Organism: Polaromonas sp. JS666
Source: RegPrecise 3
Regulator type: Transcription factor
Regulation mode: activator
Size: 8 genes in 2 operons
Method: comparative genomics reconstruction; positions are relative to the first gene's start codon

Regulated operons:
Operon merT-merP
  Site: ACTCCGTACTTAAGTACGGAAG at -34 (score 6.7)
  merT (Bpro_4797): Mercury uptake inner membane protein
  merP (Bpro_4796): Periplasmic mercury (+2) binding protein
Operon merT-merP-merC-merA-merD-merE
  Site: ACTCCGTACATTACTACGGAAA at -63 (score 6.1)
  merT (Bpro_2231): Mercury uptake inner membane protein
  merP (Bpro_2230): Periplasmic mercury (+2) binding protein
  merC (Bpro_2229): Mercury uptake inner membane protein
  merA (Bpro_2228): Mercuric ion reductase (EC 1.16.1.1)
  merD (Bpro_2227): Mercuric resistance operon coregulator
  merE (Bpro_2226): Putative mercury resistance protein

Regulon: MerR regulon
Biological process: Mercury resistance
Effector: Mercury ion, (Hg2+)
Regulator family: MerR
Regulator locus tag: Bpro_4798, Bpro_2232
Regulog: MerR - Comamonadaceae
